Reaction: 4-amino-4-deoxychorismate (MNXM1458) + H(+) (MNXM1) = 4-Amino-4-deoxyprephenate (MNXM814750)
Mass and charge balanced.
Compounds:
- 4-amino-4-deoxychorismate (MNXM1458; chebi:58406), C10H10NO5, charge -1, SMILES C=C(O[C@@H]1C=C(C(=O)[O-])C=C[C@H]1[NH3+])C(=O)[O-]
- H(+) (MNXM1; mnx:PROTON), H, charge 1, SMILES [H+]
- 4-Amino-4-deoxyprephenate (MNXM814750; keggC:C22210), C10H11NO5, charge 0, SMILES N[C@H]1C=C[C@](CC(=O)C(=O)O)(C(=O)O)C=C1

The same reaction in each source database:
- KEGG: 4-Amino-4-deoxychorismate <=> 4-Amino-4-deoxyprephenate

Names: 4-amino-4-deoxychorismate pyruvatemutase; 4-amino-4-deoxychorismate mutase
EC numbers: 5.4.99.67 (4-amino-4-deoxychorismate mutase)
Source identifiers: KEGG R12491
MetaNetX MNXR163870
